Pathway: glycerophospholipid metabolism
Organism: Bacillus cereus (strain 03BB102)

Class: Membrane lipid metabolism

Member: Glycerol-3-phosphate dehydrogenase [NAD(P)+], gene gpsA (BCA_1564), UniProt C1EN02, EC 1.1.1.94
  dihydroxyacetone phosphate + NADH + H(+) => sn-glycerol 3-phosphate + NAD(+) [RHEA:11092]
  dihydroxyacetone phosphate + NADPH + H(+) => sn-glycerol 3-phosphate + NADP(+) [RHEA:11096]
  Location: Cytoplasm
  Function: Catalyzes the reduction of the glycolytic intermediate dihydroxyacetone phosphate (DHAP) to sn-glycerol 3-phosphate (G3P), the key precursor for phospholipid synthesis.
  Evidence for the pathway: by sequence model
Member: Heptaprenylglyceryl phosphate synthase, gene pcrB (BCA_0377), UniProt C1EV72, EC 2.5.1.n9
  sn-glycerol 1-phosphate + all-trans-heptaprenyl diphosphate = 3-heptaprenyl-sn-glycero-1-phosphate + diphosphate [RHEA:33495]
  Cofactors: Mg(2+)
  Evidence for the pathway: by sequence model
